Automatic matches of the figure's words to Homo sapiens gene names (unchecked): CXCL5, IGF2, EGF, EREG, TLR4, HGF, IL1B
Automatic matches of the figure's words to Mus musculus gene names (unchecked): Cxcl5, Egf, Ereg, Tlr4, Hgf

Caption: Primary paracrine and autocrine signalling contributes to cholesteatoma pathogenesis upon activation of the TLR4 pathway
Paper: Chronic inflammation of middle ear cholesteatoma promotes its recurrence via a paracrine mechanism. Matthias Schürmann, et al. Cell Commun Signal. 2021;19:25. PMC7903614, F6
Pathway figure: Primary paracrine and autocrine signalling contributes to cholesteatoma pathogenesis upon activation of the TLR4 pathway
